L-threonine degradation II (MetaCyc pathway)

2 reactions in ModelSEED biochemistry, ordered through shared intermediates.

1. Acetyl-CoA + Glycine <=> CoA + L-2-Amino-acetoacetate
  Acetyl-CoA:glycine C-acetyltransferase, rxn00274; EC 2.3.1.29; dG'0 8.8 +/- 0.6 kcal/mol (eQuilibrator)
2. NAD + L-Threonine <=> NADH + H+ + L-2-Amino-acetoacetate
  L-threonine:NAD+ oxidoreductase, rxn01068; EC 1.1.1.103; dG'0 8.7 +/- 0.7 kcal/mol (eQuilibrator)

Classes: L-threonine Degradation; Proteinogenic Amino Acid Degradation; Amino Acid Degradation; Degradation/Utilization/Assimilation

Contained in: superpathway of L-threonine metabolism